SSH2 (slingshot homolog 2 (Drosophila))
Signalling relations curated in SPIKE. Organism: Homo sapiens.

- Interacts with: CFL1 (IP) [PMID 16713569]